Participants:
- acetoacetate: CHEBI:13705; formula C4H5O3, charge -1; SMILES CC(=O)CC(=O)[O-]
- acetyl-CoA [acetyl-CoA(4−)]: CHEBI:57288; formula C23H34N7O17P3S, charge -4; SMILES CC(=O)SCCNC(=O)CCNC(=O)[C@H](O)C(C)(C)COP(=O)([O-])OP(=O)([O-])OC[C@H]1O[C@@H](n2cnc3c(N)ncnc32)[C@H](O)[C@@H]1OP(=O)([O-])[O-]
- acetoacetyl-CoA [acetoacetyl-CoA(4−)]: CHEBI:57286; formula C25H36N7O18P3S, charge -4; SMILES CC(=O)CC(=O)SCCNC(=O)CCNC(=O)[C@H](O)C(C)(C)COP(=O)([O-])OP(=O)([O-])OC[C@H]1O[C@@H](n2cnc3c(N)ncnc32)[C@H](O)[C@@H]1OP(=O)([O-])[O-]
- acetate: CHEBI:30089; formula C2H3O2, charge -1; SMILES CC(=O)[O-]
Reaction SMILES (left to right): CC(=O)CC(=O)[O-].CC(=O)SCCNC(=O)CCNC(=O)[C@H](O)C(C)(C)COP(=O)([O-])OP(=O)([O-])OC[C@H]1O[C@@H](N2C=NC3=C2N=CN=C3N)[C@H](O)[C@@H]1OP(=O)([O-])[O-]>>CC(=O)CC(=O)SCCNC(=O)CCNC(=O)[C@H](O)C(C)(C)COP(=O)([O-])OP(=O)([O-])OC[C@H]1O[C@@H](N2C=NC3=C2N=CN=C3N)[C@H](O)[C@@H]1OP(=O)([O-])[O-].CC(=O)[O-]
Status: approved, chemically balanced.

Enzymes curated in Swiss-Prot (8 proteins, 4 organisms):
- Clostridium acetobutylicum (strain ATCC 824 / DSM 792 / JCM 1419 / IAM 19013 / LMG 5710 / NBRC 13948 / NRRL B-527 / VKM B-1787 / 2291 / W): ctfB, Acetoacetyl-CoA:acetate/butyrate CoA-transferase beta subunit (P23673; physiological direction right-to-left; experimental; PMID:2383002, PMID:2719476); ctfA, Acetoacetyl-CoA:acetate/butyrate CoA transferase alpha subunit (P33752; physiological direction right-to-left; experimental; PMID:2383002, PMID:2719476)
- Escherichia coli (strain K12): ydiF, Acetate CoA-transferase YdiF (P37766; experimental; PMID:36333310); atoD, Acetate CoA-transferase subunit alpha (P76458; experimental; PMID:1103739, PMID:1103741, PMID:3025185); atoA, Acetate CoA-transferase subunit beta (P76459; experimental; PMID:1103739, PMID:1103741, PMID:3025185)
- Escherichia coli O157:H7: ydiF, Acetate CoA-transferase YdiF (Q8X5X6; experimental; PMID:16253988)
- Haemophilus influenzae (strain ATCC 51907 / DSM 11121 / KW20 / Rd): atoA, Acetate CoA-transferase subunit beta (P44874; by similarity); atoD, Acetate CoA-transferase subunit alpha (P44875; by similarity)

Literature: PMID:1103739, PMID:1103741

These participants make up RHEA:27806: acetoacetate + acetyl-CoA = acetoacetyl-CoA + acetate
Cross-references: EcoCyc ACETOACETYL-COA-TRANSFER-RXN; MetaCyc ACETOACETYL-COA-TRANSFER-RXN; KEGG R01359
